# kynurenic acid
Type: metabolite

Targets:
GPR35 [GPR35] (agonist; pEC50 3.9-4.4; human; PMID 16754668, 23396314)
GPR35 [Gpr35] (agonist; pEC50 5.2; rat; PMID 16754668)
GPR35 [Gpr35] (agonist; pEC50 5.0; mouse; PMID 16754668)